Organism: Saccharolobus islandicus (strain L.S.2.15 / Lassen #1) (Sulfolobus islandicus)

Sub-pathway: agmatine from L-arginine
Step 1 of 1: Arginine decarboxylase proenzyme, gene LS215_1696, UniProt C3MQN7, EC 4.1.1.19
  L-arginine + H(+) = agmatine + CO2 [RHEA:17641]
  Cofactors: pyruvate
  Function: Specifically catalyzes the decarboxylation of L-arginine to agmatine. Has no S-adenosylmethionine decarboxylase (AdoMetDC) activity.
  Evidence for the pathway: by sequence model

Pathway: agmatine biosynthesis (amine and polyamine biosynthesis) in Saccharolobus islandicus (strain L.S.2.15 / Lassen #1) (Sulfolobus islandicus).
